(2-aminobenzoyl)acetate (cpd33421) in ModelSEED biochemistry

formula C9H8NO3, charge -1, mass 178.167; SMILES Nc1ccccc1C(=O)CC(=O)[O-]; InChIKey POAXUNDIOGWQOC-UHFFFAOYSA-M

Synonyms: 3-(2-aminophenyl)-3-oxopropanoate

MetaCyc CPD-19114; ChEBI 131446

Formed in:
- H2O + (2-aminobenzoyl)acetyl-CoA => CoA + H+ + (2-aminobenzoyl)acetate (rxn44544, EC 3.1.2.32)
Consumed in:
- H+ + (2-aminobenzoyl)acetate + Octanoylated-PqsC <=> CO2 + L-Cysteine-Desulfurases + 1-(2-aminophenyl)decane-1,3-dione (rxn43406)
- H+ + (2-aminobenzoyl)acetate => CO2 + 2-aminoacetophenone (rxn44596)
- H+ + Octanoyl-CoA + (2-aminobenzoyl)acetate => H2O + CoA + CO2 + 2-heptyl-4(1H)-quinolone (rxn46268, EC 2.3.1.230)
- NADPH + O2 + H+ + (2-aminobenzoyl)acetate => H2O + NADP + 2-(hydroxylamino)benzoylacetate (rxn48502)
- H+ + (2-aminobenzoyl)acetate + S-octanoyl-L-cysteinyl-[PqsC protein] <=> CO2 + 1-(2-aminophenyl)decane-1,3-dione + L-cysteinyl-[PqsC protein] (rxn52951)